Zymomonas mobilis ZM4 (BioModels BIOMD0000001088): Reactions with no subsystem (part 1 of 5)
Organism: Zymomonas mobilis
346 reactions and 187 genes.

1. citrate (pro-3S)-lyase, EC 4.1.3.6
   Citrate; Citric acid; 2-Hydroxy-1,2,3-propanetricarboxylic acid; 2-Hydroxytricarballylic acid → Acetate; Acetic acid; Ethanoic acid + Oxaloacetate; Oxalacetic acid; Oxaloacetic acid; 2-Oxobutanedioic acid; 2-Oxosuccinic acid; keto-Oxaloacetate  (cytoplasm)
   Genes: Q5NQ94 Closed in the default model.

2. aconitate hydratase, EC 4.2.1.3
   Citrate; Citric acid; 2-Hydroxy-1,2,3-propanetricarboxylic acid; 2-Hydroxytricarballylic acid ⇌ Isocitrate; Isocitric acid; 1-Hydroxytricarballylic acid; 1-Hydroxypropane-1,2,3-tricarboxylic acid  (cytoplasm)
   Genes: Q5NQ38

3. gluconokinase, EC 2.7.1.12
   ATP; Adenosine 5'-triphosphate + D-Gluconic acid; D-Gluconate; D-gluco-Hexonic acid → ADP; Adenosine 5'-diphosphate + H+;Hydron + 6-Phospho-D-gluconate  (cytoplasm)
   Genes: Q5NLM9

4. fructokinase, EC 2.7.1.4
   ATP; Adenosine 5'-triphosphate + D-Fructose; Levulose; Fruit sugar; D-arabino-Hexulose ⇌ ADP; Adenosine 5'-diphosphate + H+;Hydron + D-Fructose 6-phosphate; D-Fructose 6-phosphoric acid; Neuberg ester  (cytoplasm)
   Genes: Q03417

5. anhydro-N-acetylmuramic acid kinase, EC 2.7.1.170
   H2O;Water + ATP; Adenosine 5'-triphosphate + 1,6-Anhydro-N-acetyl-beta-muramate ⇌ ADP; Adenosine 5'-diphosphate + H+;Hydron + N-Acetylmuramic acid 6-phosphate; N-Acetylmuramate 6-phosphate; MurNAc 6-phosphate  (cytoplasm)
   Genes: Q5NLZ4

6. succinyl-CoA synthetase alpha AND beta subunit, EC 6.2.1.5
   ATP; Adenosine 5'-triphosphate + CoA; Coenzyme A; CoA-SH + Itaconate; Itaconic acid; Methylenesuccinic acid ⇌ ADP; Adenosine 5'-diphosphate + Orthophosphate; Phosphate; Phosphoric acid; Orthophosphoric acid + Itaconyl-CoA  (cytoplasm)
   Genes: Q5NQ14 and Q5NMF5

7. Polyphosphate kinase, EC 2.7.4.1
   ATP; Adenosine 5'-triphosphate + Diphosphate; Diphosphoric acid; Pyrophosphate; Pyrophosphoric acid; PPi ⇌ ADP; Adenosine 5'-diphosphate + Triphosphate; Triphosphoric acid; Tripolyphosphate; Inorganic triphosphate  (cytoplasm)
   Genes: Q5NPM4

8. Polyphosphate kinase, EC 2.7.4.1
   ATP; Adenosine 5'-triphosphate + Orthophosphate; Phosphate; Phosphoric acid; Orthophosphoric acid ⇌ ADP; Adenosine 5'-diphosphate + Diphosphate; Diphosphoric acid; Pyrophosphate; Pyrophosphoric acid; PPi  (cytoplasm)
   Genes: Q5NPM4

9. carbamoyl-phosphate synthase  large AND small subunit, EC 6.3.5.5
   2 ATP; Adenosine 5'-triphosphate + Ammonia; NH3 + HCO3-; Bicarbonate; Hydrogen carbonate; Acid carbonate ⇌ 2 ADP; Adenosine 5'-diphosphate + Orthophosphate; Phosphate; Phosphoric acid; Orthophosphoric acid + 2 H+;Hydron + Carbamoyl phosphate  (cytoplasm)
   Genes: ZMO1617 and O50235

10. glutamate-cysteine ligase, EC 6.3.2.2
   ATP; Adenosine 5'-triphosphate + L-Glutamate; L-Glutamic acid; L-Glutaminic acid; Glutamate + (S)-2-Aminobutanoate; (S)-2-Aminobutanoic acid; (S)-2-Aminobutyric acid ⇌ ADP; Adenosine 5'-diphosphate + Orthophosphate; Phosphate; Phosphoric acid; Orthophosphoric acid + gamma-L-Glutamyl-L-2-aminobutyrate  (cytoplasm)
   Genes: H2VFN4

11. glutathione synthase, EC 6.3.2.3
   ATP; Adenosine 5'-triphosphate + Glycine; Aminoacetic acid; Gly + gamma-L-Glutamyl-L-2-aminobutyrate ⇌ ADP; Adenosine 5'-diphosphate + Orthophosphate; Phosphate; Phosphoric acid; Orthophosphoric acid + H+;Hydron + Ophthalmate; gamma-L-Glutamyl-L-2-aminobutyrylglycine  (cytoplasm)
   Genes: Q5NL73

12. hydroxyethylthiazole kinase, EC 2.7.1.50
   ATP; Adenosine 5'-triphosphate + 5-(2-Hydroxyethyl)-4-methylthiazole;4-Methyl-5-(2'-hydroxyethyl)-thiazole;4-Methyl-5-(2-hydroxyethyl)-thiazoleC6H9NOS ⇌ ADP; Adenosine 5'-diphosphate + H+;Hydron + 4-Methyl-5-(2-phosphoethyl)thiazole; 4-Methyl-5-(2-phosphono-oxyethyl)thiazole  (cytoplasm)

13. biotin carboxylase, EC 6.3.4.14
   ATP; Adenosine 5'-triphosphate + HCO3-; Bicarbonate; Hydrogen carbonate; Acid carbonate + Holo-[carboxylase]; Biotin-carboxyl-carrier protein ⇌ ADP; Adenosine 5'-diphosphate + Orthophosphate; Phosphate; Phosphoric acid; Orthophosphoric acid + H+;Hydron + Carboxybiotin-carboxyl-carrier protein;[Biotin carboxyl-carrier protein]-carboxybiotin-N6-L-lysine;[Biotin carboxyl-carrier protein]-N6-carboxybiotinyl-L-lysine  (cytoplasm)
   Genes: Q5NPK1

14. dihydrofolate synthase or folylpolyglutamate synthase, EC 6.3.2.12, 6.3.2.17
   ATP; Adenosine 5'-triphosphate + L-Glutamate; L-Glutamic acid; L-Glutaminic acid; Glutamate + 2 H+;Hydron + 10-Formyltetrahydrofolate; 10-Formyl-THF ⇌ ADP; Adenosine 5'-diphosphate + Orthophosphate; Phosphate; Phosphoric acid; Orthophosphoric acid + (6R)-10-Formyltetrahydropteroyldiglutamate; 10-Formyl-THF-L-glutamate; (6R)-10-HCO-H4PteGlu2  (cytoplasm)
   Genes: Q5NPZ9

15. thymidine kinase, EC 2.7.1.21
   ATP; Adenosine 5'-triphosphate + H+;Hydron + 5-Fluorodeoxyuridine; Floxuridine ⇌ ADP; Adenosine 5'-diphosphate + 5-Fluorodeoxyuridine monophosphate  (cytoplasm)
   Genes: Q5NQ29

16. acid phosphatase, EC 3.1.3.2
   H2O;Water + Glycerone phosphate; Dihydroxyacetone phosphate; 3-Hydroxy-2-oxopropyl phosphate ⇌ Orthophosphate; Phosphate; Phosphoric acid; Orthophosphoric acid + Glycerone; Dihydroxyacetone; 1,3-Dihydroxyacetone; 1,3-Dihydroxy-2-propanone; 1,3-Dihydroxypropan-2-one  (cytoplasm)
   Genes: Q5NRG9 or P14924

17. Glycogen phosphorylase, EC 2.4.1.1
   Orthophosphate; Phosphate; Phosphoric acid; Orthophosphoric acid + Glycogen → D-Glucose 1-phosphate; alpha-D-Glucose 1-phosphate; Cori ester; D-Glucose alpha-1-phosphate  (cytoplasm)

18. phosphoglucomutase, EC 5.4.2.2
   alpha-D-Glucose 6-phosphate ⇌ 2 H+;Hydron + D-Glucose 1-phosphate; alpha-D-Glucose 1-phosphate; Cori ester; D-Glucose alpha-1-phosphate  (cytoplasm)

19. pyruvate decarboxylase, EC 4.1.1.1
   Pyruvate; Pyruvic acid; 2-Oxopropanoate; 2-Oxopropanoic acid; Pyroracemic acid + H+;Hydron → CO2; Carbon dioxide + Acetaldehyde; Ethanal  (cytoplasm)
   Genes: P06672

20. pyruvate dehydrogenase E1 component subunit alpha AND beta, EC 1.2.4.1
   Pyruvate; Pyruvic acid; 2-Oxopropanoate; 2-Oxopropanoic acid; Pyroracemic acid + H+;Hydron + Enzyme N6-(lipoyl)lysine; Lipoamide-E ⇌ CO2; Carbon dioxide + [Dihydrolipoyllysine-residue acetyltransferase] S-acetyldihydrolipoyllysine; S-Acetyldihydrolipoamide-E  (cytoplasm)
   Genes: O66113 and O66112

21. pyruvate dehydrogenase E1 component subunit alpha AND beta AND pyruvate dehydrogenase E2 component AND  dihydrolipoamide dehydrogenase, EC 1.2.4.1, 2.3.1.12, 1.8.1.4
   NAD+; NAD; Nicotinamide adenine dinucleotide; DPN; Diphosphopyridine nucleotide; Nadide; beta-NAD+ + CoA; Coenzyme A; CoA-SH + Pyruvate; Pyruvic acid; 2-Oxopropanoate; 2-Oxopropanoic acid; Pyroracemic acid ⇌ NADH; DPNH; Reduced nicotinamide adenine dinucleotide + CO2; Carbon dioxide + Acetyl-CoA; Acetyl coenzyme A  (cytoplasm)
   Genes: O66113 and O66112 and O66119 and P50970

22. glucose-6-phosphate dehydrogenase [NAD(P)+] or glucose-6-phosphate dehydrogenase (NAD+), EC 1.1.1.363, 1.1.1.388
   NAD+; NAD; Nicotinamide adenine dinucleotide; DPN; Diphosphopyridine nucleotide; Nadide; beta-NAD+ + D-Glucose 6-phosphate; Glucose 6-phosphate; Robison ester ⇌ NADH; DPNH; Reduced nicotinamide adenine dinucleotide + H+;Hydron + D-Glucono-1,5-lactone 6-phosphate; 6-Phospho-D-glucono-1,5-lactone  (cytoplasm)
   Genes: P21907

23. phosphogluconate dehydrogenase (NAD+-dependent, decarboxylating), EC 1.1.1.343
   NAD+; NAD; Nicotinamide adenine dinucleotide; DPN; Diphosphopyridine nucleotide; Nadide; beta-NAD+ + 6-Phospho-D-gluconate ⇌ NADH; DPNH; Reduced nicotinamide adenine dinucleotide + CO2; Carbon dioxide + D-Ribulose 5-phosphate  (cytoplasm)

24. glucose-6-phosphate dehydrogenase [NAD(P)+] or glucose-6-phosphate dehydrogenase (NAD+), EC 1.1.1.363, 1.1.1.388
   NAD+; NAD; Nicotinamide adenine dinucleotide; DPN; Diphosphopyridine nucleotide; Nadide; beta-NAD+ + beta-D-Glucose 6-phosphate ⇌ NADH; DPNH; Reduced nicotinamide adenine dinucleotide + 3 H+;Hydron + D-Glucono-1,5-lactone 6-phosphate; 6-Phospho-D-glucono-1,5-lactone  (cytoplasm)
   Genes: P21907

25. mannitol 2-dehydrogenase, EC 1.1.1.67
   NAD+; NAD; Nicotinamide adenine dinucleotide; DPN; Diphosphopyridine nucleotide; Nadide; beta-NAD+ + Mannitol; D-Mannitol ⇌ NADH; DPNH; Reduced nicotinamide adenine dinucleotide + H+;Hydron + D-Fructose; Levulose; Fruit sugar; D-arabino-Hexulose  (cytoplasm)
   Genes: Q5NMI7

26. D-lactate dehydrogenase, EC 1.1.1.28
   NADH; DPNH; Reduced nicotinamide adenine dinucleotide + Pyruvate; Pyruvic acid; 2-Oxopropanoate; 2-Oxopropanoic acid; Pyroracemic acid + H+;Hydron ⇌ NAD+; NAD; Nicotinamide adenine dinucleotide; DPN; Diphosphopyridine nucleotide; Nadide; beta-NAD+ + (R)-Lactate; D-Lactate; D-Lactic acid; D-2-Hydroxypropanoic acid; D-2-Hydroxypropionic acid  (cytoplasm)
   Genes: Q5NQX4 or P30799

27. methylglyoxal reductase or glyoxylate reductase, EC 1.1.1.78, 1.1.1.79
   NADH; DPNH; Reduced nicotinamide adenine dinucleotide + H+;Hydron + Methylglyoxal; Pyruvaldehyde; Pyruvic aldehyde; 2-Ketopropionaldehyde; 2-Oxopropanal ⇌ NAD+; NAD; Nicotinamide adenine dinucleotide; DPN; Diphosphopyridine nucleotide; Nadide; beta-NAD+ + (R)-Lactaldehyde; D-Lactaldehyde; D-2-Hydroxypropionaldehyde  (cytoplasm)
   Genes: Q5NLA3

28. iron-containing alcohol dehydrogenase, EC 1.1.1.-
   NADH; DPNH; Reduced nicotinamide adenine dinucleotide + H+;Hydron + Butanal; Butyraldehyde ⇌ NAD+; NAD; Nicotinamide adenine dinucleotide; DPN; Diphosphopyridine nucleotide; Nadide; beta-NAD+ + 1-Butanol  (cytoplasm)
   Genes: H2VFM0

29. (S,S)-butanediol dehydrogenase or diacetyl reductase, EC 1.1.1.76
   NAD+; NAD; Nicotinamide adenine dinucleotide; DPN; Diphosphopyridine nucleotide; Nadide; beta-NAD+ + (S,S)-Butane-2,3-diol; (S,S)-2,3-Butanediol; (S,S)-2,3-Butylene glycol; (2S,3S)-Butane-2,3-diol ⇌ NADH; DPNH; Reduced nicotinamide adenine dinucleotide + H+;Hydron + (S)-Acetoin; (S)-2-Acetoin  (cytoplasm)
   Genes: Q5NQR2

30. diacetyl reductase, EC 1.1.1.304
   NADH; DPNH; Reduced nicotinamide adenine dinucleotide + H+;Hydron + Diacetyl; Biacetyl; Dimethylglyoxal; 2,3-Butanedione → NAD+; NAD; Nicotinamide adenine dinucleotide; DPN; Diphosphopyridine nucleotide; Nadide; beta-NAD+ + (S)-Acetoin; (S)-2-Acetoin  (cytoplasm)
   Genes: Q5NQR2

31. S-(hydroxymethyl)glutathione dehydrogenase, EC 1.1.1.284
   NAD+; NAD; Nicotinamide adenine dinucleotide; DPN; Diphosphopyridine nucleotide; Nadide; beta-NAD+ + S-(Hydroxymethyl)glutathione → NADH; DPNH; Reduced nicotinamide adenine dinucleotide + H+;Hydron + S-Formylglutathione  (cytoplasm)
   Genes: Q5NLR4

32. type II respiratory NAD(P)H dehydrogenase, EC 1.6.99.3
   NADH; DPNH; Reduced nicotinamide adenine dinucleotide + H+;Hydron + Ubiquinone; Coenzyme Q; CoQ; Q → NAD+; NAD; Nicotinamide adenine dinucleotide; DPN; Diphosphopyridine nucleotide; Nadide; beta-NAD+ + Ubiquinol; QH2; CoQH2  (cytoplasm)
   Genes: Q5NNH3

33. D-3-phosphoglycerate dehydrogenase, EC 1.1.1.95
   NAD+; NAD; Nicotinamide adenine dinucleotide; DPN; Diphosphopyridine nucleotide; Nadide; beta-NAD+ + 2-Hydroxyglutarate; alpha-Hydroxyglutarate ⇌ NADH; DPNH; Reduced nicotinamide adenine dinucleotide + 2-Oxoglutarate; Oxoglutaric acid; 2-Ketoglutaric acid; alpha-Ketoglutaric acid + H+;Hydron  (cytoplasm)
   Genes: Q5NLV1

34. nitrite Reductase (NADH), EC 1.7.1.4
   3 NADH; DPNH; Reduced nicotinamide adenine dinucleotide + 5 H+;Hydron + Nitrite → 2 H2O;Water + 3 NAD+; NAD; Nicotinamide adenine dinucleotide; DPN; Diphosphopyridine nucleotide; Nadide; beta-NAD+ + Ammonia; NH3  (cytoplasm)

35. acetaldehyde dehydrogenase, EC 1.2.1.5
   H2O;Water + NADP+; NADP; Nicotinamide adenine dinucleotide phosphate; beta-Nicotinamide adenine dinucleotide phosphate; TPN; Triphosphopyridine nucleotide; beta-NADP+ + Acetaldehyde; Ethanal → NADPH; TPNH; Reduced nicotinamide adenine dinucleotide phosphate + Acetate; Acetic acid; Ethanoic acid + 2 H+;Hydron  (cytoplasm)

36. gluconate 2-dehydrogenase, EC 1.1.1.215
   NADP+; NADP; Nicotinamide adenine dinucleotide phosphate; beta-Nicotinamide adenine dinucleotide phosphate; TPN; Triphosphopyridine nucleotide; beta-NADP+ + D-Gluconic acid; D-Gluconate; D-gluco-Hexonic acid ⇌ NADPH; TPNH; Reduced nicotinamide adenine dinucleotide phosphate + H+;Hydron + 2-Keto-D-gluconic acid; 2-Dehydro-D-gluconate; 2-Dehydro-D-gluconic acid; alpha-D-arabino-2 Hexulosonic acid  (cytoplasm)
   Genes: Q5NPE9

37. gluconate 2-dehydrogenase, EC 1.1.1.215
   NADP+; NADP; Nicotinamide adenine dinucleotide phosphate; beta-Nicotinamide adenine dinucleotide phosphate; TPN; Triphosphopyridine nucleotide; beta-NADP+ + 5-Dehydro-D-gluconate; 5-Dehydrogluconate ⇌ NADPH; TPNH; Reduced nicotinamide adenine dinucleotide phosphate + H+;Hydron + 2,5-Didehydro-D-gluconate; 2,5-Diketogluconic acid  (cytoplasm)
   Genes: Q5NPE9

38. gluconate 2-dehydrogenase, EC 1.1.1.215
   NADP+; NADP; Nicotinamide adenine dinucleotide phosphate; beta-Nicotinamide adenine dinucleotide phosphate; TPN; Triphosphopyridine nucleotide; beta-NADP+ + L-Idonate ⇌ NADPH; TPNH; Reduced nicotinamide adenine dinucleotide phosphate + H+;Hydron + 2-Dehydro-L-idonate; 2-Dehydro-L-idonic acid; L-Sorbosonate; L-Sorbosonic acid; 2-Keto-L-gulonate; 2-Keto-L-gulonic acid; L-xylo-Hex-2-ulosonic acid; L-Ketoidonate; L-Ketoidonic acid  (cytoplasm)
   Genes: Q5NPE9

39. glucose-6-phosphate 1- dehydrogenase, EC 1.1.1.49, 1.1.1.363
   NADP+; NADP; Nicotinamide adenine dinucleotide phosphate; beta-Nicotinamide adenine dinucleotide phosphate; TPN; Triphosphopyridine nucleotide; beta-NADP+ + D-Glucose 6-phosphate; Glucose 6-phosphate; Robison ester ⇌ NADPH; TPNH; Reduced nicotinamide adenine dinucleotide phosphate + H+;Hydron + D-Glucono-1,5-lactone 6-phosphate; 6-Phospho-D-glucono-1,5-lactone  (cytoplasm)
   Genes: P21907

40. ribitol-5-phosphate 2-dehydrogenase (NADP+), EC 1.1.1.405
   NADP+; NADP; Nicotinamide adenine dinucleotide phosphate; beta-Nicotinamide adenine dinucleotide phosphate; TPN; Triphosphopyridine nucleotide; beta-NADP+ + D-Ribitol 5-phosphate;Ribitol 5-phosphate;L-Ribitol 1-phosphate ⇌ NADPH; TPNH; Reduced nicotinamide adenine dinucleotide phosphate + H+;Hydron + D-Ribulose 5-phosphate  (cytoplasm)
   Genes: Q5NQM7

41. NADP-dependent alcohol dehydrogenase, EC 1.1.1.-
   NADP+; NADP; Nicotinamide adenine dinucleotide phosphate; beta-Nicotinamide adenine dinucleotide phosphate; TPN; Triphosphopyridine nucleotide; beta-NADP+ + Sorbitol 6-phosphate; D-Sorbitol 6-phosphate; D-Glucitol 6-phosphate ⇌ NADPH; TPNH; Reduced nicotinamide adenine dinucleotide phosphate + H+;Hydron + Sorbose 1-phosphate; L-Sorbose 1P; L-xylo-Hexulose 1-phosphate; L-Sorbose 1-phosphate  (cytoplasm)
   Genes: H2VFM0

42. iron-containing alcohol dehydrogenase, EC 1.1.1.-
   NADPH; TPNH; Reduced nicotinamide adenine dinucleotide phosphate + H+;Hydron + Butanal; Butyraldehyde ⇌ NADP+; NADP; Nicotinamide adenine dinucleotide phosphate; beta-Nicotinamide adenine dinucleotide phosphate; TPN; Triphosphopyridine nucleotide; beta-NADP+ + 1-Butanol  (cytoplasm)
   Genes: H2VFM0

43. ferredoxin-NADP reductase, EC 1.18.1.2
   NADP+; NADP; Nicotinamide adenine dinucleotide phosphate; beta-Nicotinamide adenine dinucleotide phosphate; TPN; Triphosphopyridine nucleotide; beta-NADP+ + H+;Hydron + 2 Reduced ferredoxin; Reduced ferredoxin [iron-sulfur] cluster ⇌ NADPH; TPNH; Reduced nicotinamide adenine dinucleotide phosphate + 2 Oxidized ferredoxin; Oxidized ferredoxin [iron-sulfur] cluster  (cytoplasm)
   Genes: Q5NLN3

44. type II respiratory NAD(P)H dehydrogenase
   NADPH; TPNH; Reduced nicotinamide adenine dinucleotide phosphate + H+;Hydron + Ubiquinone; Coenzyme Q; CoQ; Q ⇌ NADP+; NADP; Nicotinamide adenine dinucleotide phosphate; beta-Nicotinamide adenine dinucleotide phosphate; TPN; Triphosphopyridine nucleotide; beta-NADP+ + Ubiquinol; QH2; CoQH2  (cytoplasm)
   Genes: Q5NNH3

45. S-(hydroxymethyl)glutathione dehydrogenase, EC 1.1.1.284
   NADP+; NADP; Nicotinamide adenine dinucleotide phosphate; beta-Nicotinamide adenine dinucleotide phosphate; TPN; Triphosphopyridine nucleotide; beta-NADP+ + S-(Hydroxymethyl)glutathione → NADPH; TPNH; Reduced nicotinamide adenine dinucleotide phosphate + H+;Hydron + S-Formylglutathione  (cytoplasm)
   Genes: Q5NLR4

46. Lauric acid (12:0)
   10 NADPH; TPNH; Reduced nicotinamide adenine dinucleotide phosphate + 14 H+;Hydron + 5 Malonyl-[acyl-carrier protein]; Malonyl-[acp] + Acetyl-[acyl-carrier protein] → 10 NADP+; NADP; Nicotinamide adenine dinucleotide phosphate; beta-Nicotinamide adenine dinucleotide phosphate; TPN; Triphosphopyridine nucleotide; beta-NADP+ + 5 CO2; Carbon dioxide + 5 Acyl-carrier protein; ACP; [Acyl-carrier protein]; Holo-[acyl-carrier protein] + Dodecanoyl-[acyl-carrier protein]  (cytoplasm)

47. enoyl-[acyl-carrier protein] reductase I, EC 1.3.1.9, 1.3.1.10
   NADP+; NADP; Nicotinamide adenine dinucleotide phosphate; beta-Nicotinamide adenine dinucleotide phosphate; TPN; Triphosphopyridine nucleotide; beta-NADP+ + Acyl-[acyl-carrier protein] ⇌ NADPH; TPNH; Reduced nicotinamide adenine dinucleotide phosphate + H+;Hydron + trans-2,3-Dehydroacyl-[acyl-carrier protein]; trans-2-Enoyl-[acyl-carrier protein]  (cytoplasm)
   Genes: Q5NLU4

48. Myristic acid (14:0)
   12 NADPH; TPNH; Reduced nicotinamide adenine dinucleotide phosphate + 17 H+;Hydron + 6 Malonyl-[acyl-carrier protein]; Malonyl-[acp] + Acetyl-[acyl-carrier protein] → 12 NADP+; NADP; Nicotinamide adenine dinucleotide phosphate; beta-Nicotinamide adenine dinucleotide phosphate; TPN; Triphosphopyridine nucleotide; beta-NADP+ + 6 CO2; Carbon dioxide + 6 Acyl-carrier protein; ACP; [Acyl-carrier protein]; Holo-[acyl-carrier protein] + Tetradecanoyl-[acp]; Tetradecanoyl-[acyl-carrier protein]; Myristoyl-[acyl-carrier protein]  (cytoplasm)

49. enoyl-[acyl-carrier protein] reductase I, EC 1.3.1.9, 1.3.1.10
   NADPH; TPNH; Reduced nicotinamide adenine dinucleotide phosphate + H+;Hydron + Enoylglutaryl-[acp] methyl ester; Enoylglutaryl-[acyl-carrier protein] methyl ester ⇌ NADP+; NADP; Nicotinamide adenine dinucleotide phosphate; beta-Nicotinamide adenine dinucleotide phosphate; TPN; Triphosphopyridine nucleotide; beta-NADP+ + Glutaryl-[acp] methyl ester; Glutaryl-[acyl-carrier protein] methyl ester  (cytoplasm)
   Genes: Q5NLU4

50. enoyl-[acyl-carrier protein] reductase I, EC 1.3.1.9, 1.3.1.10
   NADPH; TPNH; Reduced nicotinamide adenine dinucleotide phosphate + H+;Hydron + Enoylpimeloyl-[acp] methyl ester; Enoylpimeloyl-[acyl-carrier protein] methyl ester ⇌ NADP+; NADP; Nicotinamide adenine dinucleotide phosphate; beta-Nicotinamide adenine dinucleotide phosphate; TPN; Triphosphopyridine nucleotide; beta-NADP+ + Pimeloyl-[acyl-carrier protein] methyl ester; Pimeloyl-[acp] methyl ester; Pimelyl-[acyl-carrier protein] methyl ester; Pimelyl-[acp] methyl ester  (cytoplasm)
   Genes: Q5NLU4

51. 3-oxoacyl-[acyl-carrier protein] reductase
   NADPH; TPNH; Reduced nicotinamide adenine dinucleotide phosphate + H+;Hydron + 3-Ketoglutaryl-[acp] methyl ester; 3-Ketoglutaryl-[acyl-carrier protein] methyl ester ⇌ NADP+; NADP; Nicotinamide adenine dinucleotide phosphate; beta-Nicotinamide adenine dinucleotide phosphate; TPN; Triphosphopyridine nucleotide; beta-NADP+ + 3-Hydroxyglutaryl-[acp] methyl ester; 3-Hydroxyglutaryl-[acyl-carrier protein] methyl ester  (cytoplasm)
   Genes: Q5NL40 or Q5NN64

52. 3-oxoacyl-[acyl-carrier protein] reductase
   NADPH; TPNH; Reduced nicotinamide adenine dinucleotide phosphate + H+;Hydron + 3-Ketopimeloyl-[acp] methyl ester; 3-Ketopimeloyl-[acyl-carrier protein] methyl ester ⇌ NADP+; NADP; Nicotinamide adenine dinucleotide phosphate; beta-Nicotinamide adenine dinucleotide phosphate; TPN; Triphosphopyridine nucleotide; beta-NADP+ + 3-Hydroxypimeloyl-[acp] methyl ester; 3-Hydroxypimeloyl-[acyl-carrier protein] methyl ester  (cytoplasm)
   Genes: Q5NL40 or Q5NN64

53. glutarate-semialdehyde dehydrogenase, EC 1.2.1.-
   H2O;Water + NADP+; NADP; Nicotinamide adenine dinucleotide phosphate; beta-Nicotinamide adenine dinucleotide phosphate; TPN; Triphosphopyridine nucleotide; beta-NADP+ + 5-Oxopentanoate; Glutarate semialdehyde ⇌ NADPH; TPNH; Reduced nicotinamide adenine dinucleotide phosphate + 2 H+;Hydron + Glutarate; Glutaric acid; Pentanedioic acid; 1,3-Propanedicarboxylic acid  (cytoplasm)

54. Myristoleic acid (14:1)
   11 NADPH; TPNH; Reduced nicotinamide adenine dinucleotide phosphate + 16 H+;Hydron + 6 Malonyl-[acyl-carrier protein]; Malonyl-[acp] + Acetyl-[acyl-carrier protein] → 11 NADP+; NADP; Nicotinamide adenine dinucleotide phosphate; beta-Nicotinamide adenine dinucleotide phosphate; TPN; Triphosphopyridine nucleotide; beta-NADP+ + 6 CO2; Carbon dioxide + 6 Acyl-carrier protein; ACP; [Acyl-carrier protein]; Holo-[acyl-carrier protein] + cis-tetradec-7-enoyl-[acyl-carrier protein] (n-C14:1)  (cytoplasm)

55. thioredoxin reductase (NADPH), EC 1.8.1.9
   NADP+; NADP; Nicotinamide adenine dinucleotide phosphate; beta-Nicotinamide adenine dinucleotide phosphate; TPN; Triphosphopyridine nucleotide; beta-NADP+ + Glutathione; 5-L-Glutamyl-L-cysteinylglycine; N-(N-gamma-L-Glutamyl-L-cysteinyl)glycine; gamma-L-Glutamyl-L-cysteinyl-glycine; GSH; Reduced glutathione + L-Cysteine; L-2-Amino-3-mercaptopropionic acid ⇌ NADPH; TPNH; Reduced nicotinamide adenine dinucleotide phosphate + S-Glutathionyl-L-cysteine  (cytoplasm)
   Genes: H2VFN3

56. Palmitic acid (16:0)
   14 NADPH; TPNH; Reduced nicotinamide adenine dinucleotide phosphate + 20 H+;Hydron + 7 Malonyl-[acyl-carrier protein]; Malonyl-[acp] + Acetyl-[acyl-carrier protein] → 14 NADP+; NADP; Nicotinamide adenine dinucleotide phosphate; beta-Nicotinamide adenine dinucleotide phosphate; TPN; Triphosphopyridine nucleotide; beta-NADP+ + 7 CO2; Carbon dioxide + 7 Acyl-carrier protein; ACP; [Acyl-carrier protein]; Holo-[acyl-carrier protein] + Hexadecanoyl-[acp]; Hexadecanoyl-[acyl-carrier protein]; Palmitoyl-[acyl-carrier protein]  (cytoplasm)

57. ketol-acid reductoisomerase, EC 1.1.1.86
   NADP+; NADP; Nicotinamide adenine dinucleotide phosphate; beta-Nicotinamide adenine dinucleotide phosphate; TPN; Triphosphopyridine nucleotide; beta-NADP+ + (R)-2,3-Dihydroxy-3-methylbutanoate; (R)-2,3-Dihydroxy-isovalerate; (R)-2,3-Dihydroxy-isovaleric acid; (2R)-2,3-Dihydroxy-3-methylbutanoate ⇌ NADPH; TPNH; Reduced nicotinamide adenine dinucleotide phosphate + H+;Hydron + (S)-2-Acetolactate; (S)-2-Hydroxy-2-methyl-3-oxobutanoate; (2S)-2-Hydroxy-2-methyl-3-oxobutanoate  (cytoplasm)
   Genes: Q9X5F8

58. Palmitoleic acid (16:1)
   13 NADPH; TPNH; Reduced nicotinamide adenine dinucleotide phosphate + 19 H+;Hydron + 7 Malonyl-[acyl-carrier protein]; Malonyl-[acp] + Acetyl-[acyl-carrier protein] → 13 NADP+; NADP; Nicotinamide adenine dinucleotide phosphate; beta-Nicotinamide adenine dinucleotide phosphate; TPN; Triphosphopyridine nucleotide; beta-NADP+ + 7 CO2; Carbon dioxide + 7 Acyl-carrier protein; ACP; [Acyl-carrier protein]; Holo-[acyl-carrier protein] + cis-hexadec-9-enoyl-[acyl-carrier protein] (n-C16:1)  (cytoplasm)

59. 1-piperideine-2-carboxylate or 1-pyrroline-2-carboxylate reductase [NAD(P)H], EC 1.5.1.1
   NADP+; NADP; Nicotinamide adenine dinucleotide phosphate; beta-Nicotinamide adenine dinucleotide phosphate; TPN; Triphosphopyridine nucleotide; beta-NADP+ + L-Proline; 2-Pyrrolidinecarboxylic acid ⇌ NADPH; TPNH; Reduced nicotinamide adenine dinucleotide phosphate + 2 H+;Hydron + 1-Pyrroline-2-carboxylate; 1-Pyrroline-2-carboxylic acid; delta1-Pyrroline 2-carboxylate; 1-Pyrroline 2-carboxylate  (cytoplasm)
   Genes: Q5NL11

60. Stearic acid (18:0)
   16 NADPH; TPNH; Reduced nicotinamide adenine dinucleotide phosphate + 23 H+;Hydron + 8 Malonyl-[acyl-carrier protein]; Malonyl-[acp] + Acetyl-[acyl-carrier protein] → 16 NADP+; NADP; Nicotinamide adenine dinucleotide phosphate; beta-Nicotinamide adenine dinucleotide phosphate; TPN; Triphosphopyridine nucleotide; beta-NADP+ + 8 CO2; Carbon dioxide + 8 Acyl-carrier protein; ACP; [Acyl-carrier protein]; Holo-[acyl-carrier protein] + Octadecanoyl-[acyl-carrier protein]; Stearoyl-[acyl-carrier protein]  (cytoplasm)

61. 1-piperideine-2-carboxylate or 1-pyrroline-2-carboxylate reductase [NAD(P)H], EC 1.5.1.1
   NADP+; NADP; Nicotinamide adenine dinucleotide phosphate; beta-Nicotinamide adenine dinucleotide phosphate; TPN; Triphosphopyridine nucleotide; beta-NADP+ + L-Pipecolate; Pipecolinic acid; Pipecolic acid; 2-Piperidinecarboxylic acid; (S)-Piperidine-2-carboxylic acid ⇌ NADPH; TPNH; Reduced nicotinamide adenine dinucleotide phosphate + H+;Hydron + delta1-Piperideine-2-carboxylate; 1,2-Didehydropiperidine-2-carboxylate; 1-Piperideine-2-carboxylate  (cytoplasm)
   Genes: Q5NL11

62. Vaccenic acid (18:1)
   15 NADPH; TPNH; Reduced nicotinamide adenine dinucleotide phosphate + 22 H+;Hydron + 8 Malonyl-[acyl-carrier protein]; Malonyl-[acp] + Acetyl-[acyl-carrier protein] → 15 NADP+; NADP; Nicotinamide adenine dinucleotide phosphate; beta-Nicotinamide adenine dinucleotide phosphate; TPN; Triphosphopyridine nucleotide; beta-NADP+ + 8 CO2; Carbon dioxide + 8 Acyl-carrier protein; ACP; [Acyl-carrier protein]; Holo-[acyl-carrier protein] + cis-octadec-11-enoyl-[acyl-carrier protein] (n-C18:1)  (cytoplasm)

63. arogenate dehydrogenase (NADP+), EC 1.3.1.78, 1.3.1.79
   NADP+; NADP; Nicotinamide adenine dinucleotide phosphate; beta-Nicotinamide adenine dinucleotide phosphate; TPN; Triphosphopyridine nucleotide; beta-NADP+ + L-Arogenate; L-Arogenic acid; Pretyrosine → NADPH; TPNH; Reduced nicotinamide adenine dinucleotide phosphate + CO2; Carbon dioxide + L-Tyrosine; (S)-3-(p-Hydroxyphenyl)alanine; (S)-2-Amino-3-(p-hydroxyphenyl)propionic acid; Tyrosine  (cytoplasm)